Reaction: D-glucose + alpha-D-glucose 1-phosphate = alpha,alpha-trehalose + phosphate
Mass and charge balanced.
Compounds:
- D-glucose (MNXM1364061; chebi:4167), C6H12O6, charge 0, SMILES OC[C@H]1OC(O)[C@H](O)[C@@H](O)[C@@H]1O
- alpha-D-glucose 1-phosphate (MNXM1364214; chebi:58601), C6H11O9P, charge -2, SMILES O=P([O-])([O-])O[C@H]1O[C@H](CO)[C@@H](O)[C@H](O)[C@H]1O
- alpha,alpha-trehalose (MNXM1364185; chebi:16551), C12H22O11, charge 0, SMILES OC[C@H]1O[C@H](O[C@H]2O[C@H](CO)[C@@H](O)[C@H](O)[C@H]2O)[C@H](O)[C@@H](O)[C@@H]1O
- phosphate (MNXM9; chebi:43474), HO4P, charge -2, SMILES [H]OP(=O)([O-])[O-]

The same reaction in each source database:
- ModelSEED: Phosphate + TRHL = D-Glucose + Glucose-1-phosphate

Names: alpha,alpha-trehalose:phosphate alpha-D-glucosyltransferase; R07265; alpha,alpha-trehalose phosphorylase (configuration-retaining); trehalose phosphorylase[ambiguous]
EC numbers: 2.4.1.231 (alpha,alpha-trehalose phosphorylase (configuration-retaining))
Source identifiers: ModelSEED rxn05026
MetaNetX MNXR134791
